Biotransformation rule bt0190: Phloroglucinol derivative -> Dihydrophloroglucinol derivative (EAWAG-BBD)

Aerobic Likelihood: Unlikely
EAWAG-BBD Reaction(s):
- Phloroglucinol (Oc1cc(O)cc(O)c1) + NADPH + H+ => Dihydrophloroglucinol (OC1CC(O)=CC(=O)C1) + NADP+; catalysed by phloroglucinol reductase (EC 1.3.1.57); reference: Haddock JD, Ferry JG. J Biol Chem (1989) 264(8): 4423-7.
Enzymes whose known reactions match this rule in silico (enviLink): phloroglucinol reductase (EC 1.3.1.57).